A compound

Properties
- Formula: C9H11NO3
- Exact mass: 181.0739
- Mol weight: 181.19

Reactions
- L-Phenylalanine + Tetrahydrobiopterin + Oxygen <=> this compound + 4a-Hydroxytetrahydrobiopterin (R10729, EC 1.14.16.7)
- L-Phenylalanine + Tetrahydropteridine + Oxygen <=> this compound + 4a-Hydroxy-5,6,7,8-tetrahydropteridine (R12543, EC 1.14.16.7)

Name of this compound: 3-Hydroxy-L-phenylalanine
KEGG compound C20807
Also called: 3-Tyrosine

Cross-references
- CAS: 587-33-7
- PubChem: 254741274
- PDB-CCD: MTY[PDBj]
